Pathway figure: MDA formation and metabolism
Paper: Lipid Peroxidation: Production, Metabolism, and Signaling Mechanisms of Malondialdehyde and 4-Hydroxy-2-Nonenal. Antonio Ayala, et al. Oxid Med Cell Longev. 2014;2014:360438. PMC4066722, F3

Caption: MDA formation and metabolism. MDA can be generated in vivo by decomposition of arachidonic acid (AA) and larger PUFAs as a side product by enzymatic processes during the biosynthesis of thromboxane A2 (TXA2) and 12-l-hydroxy-5,8,10-heptadecatrienoic acid (HHT) (blue pathway), or through nonenzymatic processes by bicyclic endoperoxides produced during lipid peroxidation (red pathway). One formed MDA can be enzymatically metabolized (green pathway). Key enzymes involved in the formation and metabolism of MDA: cyclooxygenases (1), prostacyclin hydroperoxidase (2), thromboxane synthase (3), aldehyde dehydrogenase (4), decarboxylase (5), acetyl CoA synthase (6), and tricarboxylic acid cycle (7).
